Disease: Acute encephalopathy with biphasic seizures and late reduced diffusion
KEGG disease H01841
Category: Nervous system disease

Acute encephalopathy with biphasic seizures and reduced diffusion (AESD) is a syndrome of encephalopathy characterized by biphasic seizures. The etiology of AESD has been attributed to viral infection like influenza A and human herpes virus 6. AESD is the most common subtype of infectious pediatric encephalopathy in Japan, and is often observed in children with neurological problems, such as intellectual disability and motor delay. AESD is clinically characterized by a prolonged febrile seizure on day 1, followed by late seizures associated with deterioration of the consciousness level on days 4 to 6, and is radiologically characterized by delayed reduced diffusion in the frontal or frontoparietal subcortical white matter, the so-called bright tree appearance, on days 3 to 9. The exact pathogenesis of AESD is uncertain, however, excitotoxic injury with delayed (or apoptotic) neuronal death is hypothesized to be a possible mechanism.

Classification:
- Human diseases in ICD-11 classification > 08 Diseases of the nervous system > Certain disorders of the nervous system > 8E47  Encephalopathy, not elsewhere classified

Cross-references:
- ICD-11: 8E47

References:
- Fujita Y et al. Activated microglia in acute encephalopathy with biphasic seizures and late reduced diffusion. J Neurol Sci 366:91-3 (2016) doi:10.1016/j.jns.2016.04.050
- Yadav SS et al. Acute encephalopathy with biphasic seizures and late reduced diffusion. J Pediatr Neurosci 8:64-6 (2013) doi:10.4103/1817-1745.111429
